Compound: 1-Alkyl-sn-glycero-3-phosphate
KEGG compound C03968
Also called: 1-Alkyl-sn-glycerol 3-phosphate; 1-O-Alkyl-sn-glycerol 3-phosphate

Properties:
* Formula: C3H8O6PR

Reactions:
* Acetyl-CoA + 1-Alkyl-sn-glycero-3-phosphate <=> CoA + 2-Acetyl-1-alkyl-sn-glycero-3-phosphate (R03455, EC 2.3.1.105)
* ATP + 1-Alkyl-sn-glycerol <=> ADP + 1-Alkyl-sn-glycero-3-phosphate (R04126, EC 2.7.1.93)
* 1-Alkyl-sn-glycero-3-phosphate + NADP+ <=> O-Alkylglycerone phosphate + NADPH + H+ (R04360, EC 1.1.1.101)
* Acyl-CoA + 1-Alkyl-sn-glycero-3-phosphate <=> CoA + 2-Acyl-1-alkyl-sn-glycero-3-phosphate (R04361, EC 2.3.1.-)
* 1-Alkyl-sn-glycero-3-phosphoethanolamine + H2O <=> 1-Alkyl-sn-glycero-3-phosphate + Ethanolamine (R04362, EC 3.1.4.39)

Pathways:
* Ether lipid metabolism (map00565)
* Metabolic pathways (map01100)

Classification:
* Lipids > GP  Glycerophospholipids > GP10 Glycerophosphates > GP1006 Monoalkylglycerophosphates

Comment:
* Generic compound in reaction hierarchy

Cross-references:
* PubChem: 6688
* ChEBI: 17106
